Category: Membrane-bound acyltransferase
Organism: Homo sapiens
Source: UniProt family, family

Members (11):
DGAT1, HHAT, HHATL, LPCAT3, MBOAT1, MBOAT2, MBOAT4, MBOAT7, PORCN, SOAT1, SOAT2